Organism: Homo sapiens
Source: CollecTRI2
Regulator class: candidate transcription cofactor
Content: signed links from curated resources and from text mining of abstracts (ExTRI2); counts in brackets are statements of an increase or a decrease

Activated targets (5):
- USP47 (ubiquitin specific peptidase 47): ExTRI2; PMID 33779298
- GRIN1 (glutamate ionotropic receptor NMDA type subunit 1): ExTRI2; PMID 34253863
- MAPK8 (mitogen-activated protein kinase 8): ExTRI2; PMID 15169762
- PAK1 (p21 (RAC1) activated kinase 1): ExTRI2; PMID 19196994
- FSTL3 (follistatin like 3): ExTRI2; PMID 32280246

Targets with no sign in the literature, given a positive sign by the database's default rules (4):
- DSCAML1 (DS cell adhesion molecule like 1): ExTRI2; PMID 11453658
- SOX10 (SRY-box transcription factor 10): ExTRI2; PMID 23671607
- ADAM10 (ADAM metallopeptidase domain 10): ExTRI2; PMID 34580107
- ADAMTS1 (ADAM metallopeptidase with thrombospondin type 1 motif 1): ExTRI2; PMID 21044360

Regulator: DSCAM (DS cell adhesion molecule)
